Relations of Homo sapiens ALDH3B1 in Comparative Toxicogenomics Database, through Pathway Commons
Gene-to-gene relations here were derived automatically, often by joining two papers through a shared chemical. They need not mean that one gene acts on the other.

ALDH3B1 has its expression controlled by TGFB1 [PMID 30165855].
ALDH3B1 has its state changed by ADH1B [PMID 15499379, 20699116]; ADH1C [PMID 15138216, 20699116]; ADH4 [PMID 19182438, 20699116]; AGT [PMID 20699116, 30354818, 30703374]; AKT1 [PMID 20699116, 32045588]; ALB [PMID 16027354, 20699116]; ALDH2 [PMID 10940605, 20699116, 25263579]; APP [PMID 17964426, 20699116]; AQP7 [PMID 11972053, 32406909]; AQP9 [PMID 11972053, 19341753, 32406909]; AS3MT [PMID 28537708, 32406909]; BGN [PMID 20699116, 35234341]; CGA [PMID 20699116, 22285649]; CP [PMID 12572680, 20699116]; CTSL [PMID 23968587, 32406909]; CYP2A6 [PMID 10616189, 20699116]; CYP2E1 [PMID 18845238, 20699116]; DDAH2 [PMID 20699116, 32135237]; EPO [PMID 20699116, 22013135]; GCLM [PMID 20699116, 25728017]; GSTO1 [PMID 16930657, 32406909]; GSTT1 [PMID 20699116, 25728017]; HMOX1 [PMID 15602829, 20699116]; IL1RN [PMID 18474811, 20699116]; MET [PMID 20699116, 32045588].
ALDH3B1 has its state changed by MIR141 [PMID 20699116, 26548909]; OTUB1 [PMID 20699116, 35234341]; PNP [PMID 12928150, 19248796, 32406909]; PON1 [PMID 20079818, 20699116]; PON3 [PMID 20079818, 20699116]; PRKD2 [PMID 20699116, 37951334]; PTEN [PMID 20699116, 26548909]; SLC7A11 [PMID 20699116, 35234341]; SLCO1B1 [PMID 16479312, 32406909]; TGFB1 [PMID 20699116, 30365941]; TNF [PMID 17026986, 20699116].
ALDH3B1 is affected by 1,3,5-trimethylbenzene [PMID 33269480]; 17beta-estradiol [PMID 22574217, 30165855]; 2,3,7,8-tetrachlorodibenzodioxine [PMID 21570461, 22298810, 26377647]; 4-hydroxynon-2-enal; 4-nitrophenyl acetate; 8'-apo-beta,psi-caroten-8'-al [PMID 17034753]; CGP 52608 [PMID 28238834]; N(alpha)-methyl-L-tryptophan [PMID 31054353]; Zinc deficiency [PMID 22171008]; acetaldehyde; acrolein [PMID 32699268]; aldehyde [PMID 25014914]; all-trans-retinoic acid [PMID 33167477]; alpha-pinene [PMID 32699268]; aristolochic acid A [PMID 33212167]; arsenite(3-) [PMID 32406909]; benzaldehyde; benzo[a]pyrene [PMID 15034205, 21871943, 27901495, 32234424, 32417428]; beta-carotene [PMID 17034753]; bisphenol A [PMID 25181051, 29275510]; bisphenol F [PMID 31601247]; butanal [PMID 26079696]; cisplatin [PMID 27392435]; cobalt dichloride [PMID 19376846, 24386269]; cyclosporin A [PMID 27989131].
ALDH3B1 is affected by deoxynivalenol [PMID 31863870, 35307453]; diazinon [PMID 22964155]; doxorubicin [PMID 29803840, 30031762]; fulvestrant [PMID 31601247]; hexanal; m-xylene [PMID 33269480]; malonaldehyde; octanal; ozone [PMID 32699268]; pentanal [PMID 26079696]; propanal [PMID 26079696]; silicon dioxide [PMID 25351596, 25895662]; sodium dichromate [PMID 17685462]; sunitinib [PMID 31533062]; temozolomide [PMID 31758290]; toluene [PMID 26717081]; triclosan [PMID 30510588]; tris(2-butoxyethyl) phosphate [PMID 29024780]; urethane [PMID 28818685]; valproic acid [PMID 29154799]; volatile organic compound [PMID 32699268].
ALDH3B1 is in a complex with G3BP1; RORA.